MNXR123002: 3,7-dimethylquercetagetin 3'-methyltransferase

Reaction: S-adenosyl-L-homocysteine (MNXM1102167) + chrysosplenol C (MNXM9971) = S-adenosyl-L-methionine (MNXM1363767) + 3',4',5,6-tetrahydroxy-3,7-dimethoxyflavone (MNXM3830)
Mass and charge balanced.
Compounds:
- S-adenosyl-L-homocysteine (MNXM1102167; chebi:57856), C14H20N6O5S, charge 0, SMILES NC1=NC=NC2=C1N=CN2[C@@H]1O[C@H](CSCC[C@H]([NH3+])C(=O)[O-])[C@@H](O)[C@H]1O
- chrysosplenol C (MNXM9971; chebi:3690), C18H16O8, charge 0, SMILES COC1=C(O)C=CC(C2=C(OC)C(=O)C3=C(O)C(O)=C(OC)C=C3O2)=C1
- S-adenosyl-L-methionine (MNXM1363767; chebi:59789), C15H23N6O5S, charge 1, SMILES C[S+](CC[C@H]([NH3+])C(=O)[O-])C[C@H]1O[C@@H](N2C=NC3=C2N=CN=C3N)[C@H](O)[C@@H]1O
- 3',4',5,6-tetrahydroxy-3,7-dimethoxyflavone (MNXM3830; chebi:77769), C17H13O8, charge -1, SMILES COC1=CC2=C(C(=O)C(OC)=C(C3=CC(O)=C(O)C=C3)O2)C([O-])=C1O
EC numbers: 2.1.1

The same reaction in each source database:
- MetaCyc RXN-9815 (3,7-dimethylquercetagetin 3'-methyltransferase): S-adenosyl-L-methionine + 3,7-dimethylquercetagetin => H+ + 3,7,3'-trimethylquercetagetin + S-adenosyl-L-homocysteine
- ModelSEED rxn25854 (RXN-9815.c; 3,7-dimethylquercetagetin 3'-methyltransferase): S-Adenosyl-L-methionine + 3',4',5,6-Tetrahydroxy-3,7-dimethoxyflavone = S-Adenosyl-homocysteine + H+ + Chrysosplenol C
